# BRM-SIN3A-HDAC complex

Organism: Homo sapiens

## Subunits
Actin-like protein 6A (ACTL6A, UniProt O96019). Involved in transcriptional activation and repression of select genes by chromatin remodeling (alteration of DNA-nucleosome topology). Required for maximal ATPase activity of SMARCA4/BRG1/BAF190A and for association of the SMARCA4/BRG1/BAF190A containing remodeling complex BAF with chromatin/nuclear matrix. Belongs to the neural progenitors-specific chromatin remodeling complex (npBAF complex) and is required for the proliferation of neural progenitors. During neural development a switch from a stem/progenitor to a post-mitotic chromatin remodeling mechanism occurs as neurons exit the cell cycle and become committed to their adult state. The transition from proliferating neural stem/progenitor cells to post-mitotic neurons requires a switch in subunit composition of the npBAF and nBAF complexes. As neural progenitors exit mitosis and differentiate into neurons, npBAF complexes which contain ACTL6A/BAF53A and PHF10/BAF45A, are exchanged for homologous alternative ACTL6B/BAF53B and DPF1/BAF45B or DPF3/BAF45C subunits in neuron-specific complexes (nBAF). The npBAF complex is essential for the self-renewal/proliferative capacity of the multipotent neural stem cells. The nBAF complex along with CREST plays a role regulating the activity of genes essential for dendrite growth (By similarity). Component of the NuA4 histone acetyltransferase (HAT) complex which is involved in transcriptional activation of select genes principally by acetylation of nucleosomal histones H4 and H2A. This modification may both alter nucleosome - DNA interactions and promote interaction of the modified histones with other proteins which positively regulate transcription. This complex may be required for the activation of transcriptional programs associated with oncogene and proto-oncogene mediated growth induction, tumor suppressor mediated growth arrest and replicative senescence, apoptosis, and DNA repair. NuA4 may also play a direct role in DNA repair when recruited to sites of DNA damage. Putative core component of the chromatin remodeling INO80 complex which is involved in transcriptional regulation, DNA replication and probably DNA repair.
AT-rich interactive domain-containing protein 1A (ARID1A, UniProt O14497). Involved in transcriptional activation and repression of select genes by chromatin remodeling (alteration of DNA-nucleosome topology). Binds DNA non-specifically. Belongs to the neural progenitors-specific chromatin remodeling complex (npBAF complex) and the neuron-specific chromatin remodeling complex (nBAF complex). During neural development a switch from a stem/progenitor to a post-mitotic chromatin remodeling mechanism occurs as neurons exit the cell cycle and become committed to their adult state. The transition from proliferating neural stem/progenitor cells to post-mitotic neurons requires a switch in subunit composition of the npBAF and nBAF complexes. As neural progenitors exit mitosis and differentiate into neurons, npBAF complexes which contain ACTL6A/BAF53A and PHF10/BAF45A, are exchanged for homologous alternative ACTL6B/BAF53B and DPF1/BAF45B or DPF3/BAF45C subunits in neuron-specific complexes (nBAF). The npBAF complex is essential for the self-renewal/proliferative capacity of the multipotent neural stem cells. The nBAF complex along with CREST plays a role regulating the activity of genes essential for dendrite growth (By similarity).
Histone deacetylase 2 (HDAC2, UniProt Q92769), EC 3.5.1.98. Forms transcriptional repressor complexes by associating with MAD, SIN3, YY1 and N-COR. Interacts in the late S-phase of DNA-replication with DNMT1 in the other transcriptional repressor complex composed of DNMT1, DMAP1, PCNA, CAF1. Deacetylates TSHZ3 and regulates its transcriptional repressor activity
Protein arginine N-methyltransferase 5 (PRMT5, UniProt O14744), EC 2.1.1.-; 2.1.1.125. Arginine methyltransferase that can both catalyze the formation of omega-N monomethylarginine (MMA) and symmetrical dimethylarginine (sDMA), with a preference for the formation of MMA. Specifically mediates the symmetrical dimethylation of arginine residues in the small nuclear ribonucleoproteins Sm D1 (SNRPD1) and Sm D3 (SNRPD3); such methylation being required for the assembly and biogenesis of snRNP core particles. Methylates SUPT5H. Mono- and dimethylates arginine residues of myelin basic protein (MBP) in vitro. Plays a role in the assembly of snRNP core particles. May play a role in cytokine-activated transduction pathways. Negatively regulates cyclin E1 promoter activity and cellular proliferation. May regulate the SUPT5H transcriptional elongation properties. May be part of a pathway that is connected to a chloride current, possibly through cytoskeletal rearrangement. Methylates histone H2A and H4 'Arg-3' during germ cell development. Methylates histone H3 'Arg-8', which may repress transcription. Methylates the Piwi proteins (PIWIL1, PIWIL2 and PIWIL4), methylation of Piwi proteins being required for the interaction with Tudor domain-containing proteins and subsequent localization to the meiotic nuage. Methylates RPS10. Attenuates EGF signaling through the MAPK1/MAPK3 pathway acting at 2 levels. First, monomethylates EGFR; this enhances EGFR 'Tyr-1197' phosphorylation and PTPN6 recruitment, eventually leading to reduced SOS1 phosphorylation. Second, methylates RAF1 and probably BRAF, hence destabilizing these 2 signaling proteins and reducing their catalytic activity. Required for induction of E-selectin and VCAM-1, on the endothelial cells surface at sites of inflammation. Methylates HOXA9. Methylates and regulates SRGAP2 which is involved in cell migration and differentiation.
Paired amphipathic helix protein Sin3a (SIN3A, UniProt Q96ST3). Acts as a transcriptional repressor. Corepressor for REST. Interacts with MXI1 to repress MYC responsive genes and antagonize MYC oncogenic activities. Also interacts with MXD1-MAX heterodimers to repress transcription by tethering SIN3A to DNA. Acts cooperatively with OGT to repress transcription in parallel with histone deacetylation. Involved in he control of the circadian rhythms. Required for the transcriptional repression of circadian target genes, such as PER1, mediated by the large PER complex through histone deacetylation.
Probable global transcription activator SNF2L2 (SMARCA2, UniProt P51531), EC 3.6.4.-. Transcriptional coactivator cooperating with nuclear hormone receptors to potentiate transcriptional activation. Belongs to the neural progenitors-specific chromatin remodeling complex (npBAF complex) and the neuron-specific chromatin remodeling complex (nBAF complex). During neural development a switch from a stem/progenitor to a postmitotic chromatin remodeling mechanism occurs as neurons exit the cell cycle and become committed to their adult state. The transition from proliferating neural stem/progenitor cells to postmitotic neurons requires a switch in subunit composition of the npBAF and nBAF complexes. As neural progenitors exit mitosis and differentiate into neurons, npBAF complexes which contain ACTL6A/BAF53A and PHF10/BAF45A, are exchanged for homologous alternative ACTL6B/BAF53B and DPF1/BAF45B or DPF3/BAF45C subunits in neuron-specific complexes (nBAF). The npBAF complex is essential for the self-renewal/proliferative capacity of the multipotent neural stem cells. The nBAF complex along with CREST plays a role regulating the activity of genes essential for dendrite growth (By similarity).
SWI/SNF-related matrix-associated actin-dependent regulator of chromatin subfamily B member 1 (SMARCB1, UniProt Q12824). Core component of the BAF (hSWI/SNF) complex. This ATP-dependent chromatin-remodeling complex plays important roles in cell proliferation and differentiation, in cellular antiviral activities and inhibition of tumor formation. The BAF complex is able to create a stable, altered form of chromatin that constrains fewer negative supercoils than normal. This change in supercoiling would be due to the conversion of up to one-half of the nucleosomes on polynucleosomal arrays into asymmetric structures, termed altosomes, each composed of 2 histones octamers. Stimulates in vitro the remodeling activity of SMARCA4/BRG1/BAF190A. Involved in activation of CSF1 promoter. Belongs to the neural progenitors-specific chromatin remodeling complex (npBAF complex) and the neuron-specific chromatin remodeling complex (nBAF complex). During neural development a switch from a stem/progenitor to a post-mitotic chromatin remodeling mechanism occurs as neurons exit the cell cycle and become committed to their adult state. The transition from proliferating neural stem/progenitor cells to post-mitotic neurons requires a switch in subunit composition of the npBAF and nBAF complexes. As neural progenitors exit mitosis and differentiate into neurons, npBAF complexes which contain ACTL6A/BAF53A and PHF10/BAF45A, are exchanged for homologous alternative ACTL6B/BAF53B and DPF1/BAF45B or DPF3/BAF45C subunits in neuron-specific complexes (nBAF). The npBAF complex is essential for the self-renewal/proliferative capacity of the multipotent neural stem cells. The nBAF complex along with CREST plays a role regulating the activity of genes essential for dendrite growth (By similarity). Plays a key role in cell-cycle control and causes cell cycle arrest in G0/G1.
SWI/SNF complex subunit SMARCC1 (SMARCC1, UniProt Q92922). Involved in transcriptional activation and repression of select genes by chromatin remodeling (alteration of DNA-nucleosome topology). May stimulate the ATPase activity of the catalytic subunit of the complex. Belongs to the neural progenitors-specific chromatin remodeling complex (npBAF complex) and the neuron-specific chromatin remodeling complex (nBAF complex). During neural development a switch from a stem/progenitor to a post-mitotic chromatin remodeling mechanism occurs as neurons exit the cell cycle and become committed to their adult state. The transition from proliferating neural stem/progenitor cells to post-mitotic neurons requires a switch in subunit composition of the npBAF and nBAF complexes. As neural progenitors exit mitosis and differentiate into neurons, npBAF complexes which contain ACTL6A/BAF53A and PHF10/BAF45A, are exchanged for homologous alternative ACTL6B/BAF53B and DPF1/BAF45B or DPF3/BAF45C subunits in neuron-specific complexes (nBAF). The npBAF complex is essential for the self-renewal/proliferative capacity of the multipotent neural stem cells. The nBAF complex along with CREST plays a role regulating the activity of genes essential for dendrite growth (By similarity).
SWI/SNF complex subunit SMARCC2 (SMARCC2, UniProt Q8TAQ2). Involved in transcriptional activation and repression of select genes by chromatin remodeling (alteration of DNA-nucleosome topology). Can stimulate the ATPase activity of the catalytic subunit of these complexes. May be required for CoREST dependent repression of neuronal specific gene promoters in non-neuronal cells. Belongs to the neural progenitors-specific chromatin remodeling complex (npBAF complex) and the neuron-specific chromatin remodeling complex (nBAF complex). During neural development a switch from a stem/progenitor to a post-mitotic chromatin remodeling mechanism occurs as neurons exit the cell cycle and become committed to their adult state. The transition from proliferating neural stem/progenitor cells to post-mitotic neurons requires a switch in subunit composition of the npBAF and nBAF complexes. As neural progenitors exit mitosis and differentiate into neurons, npBAF complexes which contain ACTL6A/BAF53A and PHF10/BAF45A, are exchanged for homologous alternative ACTL6B/BAF53B and DPF1/BAF45B or DPF3/BAF45C subunits in neuron-specific complexes (nBAF). The npBAF complex is essential for the self-renewal/proliferative capacity of the multipotent neural stem cells. The nBAF complex along with CREST plays a role regulating the activity of genes essential for dendrite growth (By similarity).
SWI/SNF-related matrix-associated actin-dependent regulator of chromatin subfamily D member 1 (SMARCD1, UniProt Q96GM5). Involved in chromatin remodeling. Belongs to the neural progenitors-specific chromatin remodeling complex (npBAF complex) and the neuron-specific chromatin remodeling complex (nBAF complex). During neural development a switch from a stem/progenitor to a post-mitotic chromatin remodeling mechanism occurs as neurons exit the cell cycle and become committed to their adult state. The transition from proliferating neural stem/progenitor cells to post-mitotic neurons requires a switch in subunit composition of the npBAF and nBAF complexes. As neural progenitors exit mitosis and differentiate into neurons, npBAF complexes which contain ACTL6A/BAF53A and PHF10/BAF45A, are exchanged for homologous alternative ACTL6B/BAF53B and DPF1/BAF45B or DPF3/BAF45C subunits in neuron-specific complexes (nBAF). The npBAF complex is essential for the self-renewal/proliferative capacity of the multipotent neural stem cells. The nBAF complex along with CREST plays a role regulating the activity of genes essential for dendrite growth (By similarity). Has a strong influence on vitamin D-mediated transcriptional activity from an enhancer vitamin D receptor element (VDRE). May be a link between mammalian SWI-SNF-like chromatin remodeling complexes and the vitamin D receptor (VDR) heterodimer. Mediates critical interactions between nuclear receptors and the BRG1/SMARCA4 chromatin-remodeling complex for transactivation.
SWI/SNF-related matrix-associated actin-dependent regulator of chromatin subfamily D member 2 (SMARCD2, UniProt Q92925). Involved in transcriptional activation and repression of select genes by chromatin remodeling (alteration of DNA-nucleosome topology).
SWI/SNF-related matrix-associated actin-dependent regulator of chromatin subfamily E member 1 (SMARCE1, UniProt Q969G3). Involved in transcriptional activation and repression of select genes by chromatin remodeling (alteration of DNA-nucleosome topology). Belongs to the neural progenitors-specific chromatin remodeling complex (npBAF complex) and the neuron-specific chromatin remodeling complex (nBAF complex). During neural development a switch from a stem/progenitor to a post-mitotic chromatin remodeling mechanism occurs as neurons exit the cell cycle and become committed to their adult state. The transition from proliferating neural stem/progenitor cells to post-mitotic neurons requires a switch in subunit composition of the npBAF and nBAF complexes. As neural progenitors exit mitosis and differentiate into neurons, npBAF complexes which contain ACTL6A/BAF53A and PHF10/BAF45A, are exchanged for homologous alternative ACTL6B/BAF53B and DPF1/BAF45B or DPF3/BAF45C subunits in neuron-specific complexes (nBAF). The npBAF complex is essential for the self-renewal/proliferative capacity of the multipotent neural stem cells. The nBAF complex along with CREST plays a role regulating the activity of genes essential for dendrite growth (By similarity). Required for the coactivation of estrogen responsive promoters by Swi/Snf complexes and the SRC/p160 family of histone acetyltransferases (HATs). Also specifically interacts with the CoREST corepressor resulting in repression of neuronal specific gene promoters in non-neuronal cells.